# UDP-alpha-D-glucuronate:N-acetyl-alpha-D-glucosaminyl-(1->4)-beta-D-glucuronosyl-proteoglycan 4-beta-glucuronosyltransferase
KEGG reaction R07335

Equation
UDP-glucuronate + N-Acetyl-alpha-D-glucosaminyl-(1->4)-beta-D-glucuronosylproteoglycan <=> UDP + beta-D-Glucuronosyl-(1->4)-N-acetyl-alpha-D-glucosaminyl-(1->4)-beta-D-glucuronosylproteoglycan

Compounds
  UDP (C00015, C9H14N2O12P2)
  UDP-glucuronate (C00167, C15H22N2O18P2)
  N-Acetyl-alpha-D-glucosaminyl-(1->4)-beta-D-glucuronosylproteoglycan (C15575, C14H22NO12R)
  beta-D-Glucuronosyl-(1->4)-N-acetyl-alpha-D-glucosaminyl-(1->4)-beta-D-glucuronosylproteoglycan (C15576, C20H30NO18R)

Substrate-product pairs
  UDP / UDP-glucuronate (RC00005)
  N-Acetyl-alpha-D-glucosaminyl-(1->4)-beta-D-glucuronosylproteoglycan / beta-D-Glucuronosyl-(1->4)-N-acetyl-alpha-D-glucosaminyl-(1->4)-beta-D-glucuronosylproteoglycan (RC00049)

Enzymes
  N-acetylglucosaminyl-proteoglycan 4-beta-glucuronosyltransferase (EC 2.4.1.225)

Cross-references
  RHEA: 20911
